Curated chemical-gene interactions, Comparative Toxicogenomics Database
Organism: Rattus norvegicus

Interactions in context:
- the compound inhibits the reaction [2-chloro-N(6)cyclopentyladenosine binds to ADORA1 protein] (PMID 10413299)

Compound: Diethyl Pyrocarbonate (MeSH D004047)
